SynGO synapse annotation of Septin11
Organism: Rattus norvegicus
Type: Gene Ontology causal activity model
Rationale: Fig 5 shows that upon Septin 11 knockdown the number of dendritic protrusions is decreased in hippocampal neurons while their length is increased (Fig5B). This suggests a defect in mature spine formation. That this morphological difference also results in less synapses is shown for GABA, Fig5D shows that the number of postsynaptic GABA receptor clusters is decreased upon Septin 11 knock down, and also the overlap between GAD (presysnapse) and gamma2 (postsynapse), indicating that less synapses are formed. This is fully restored by reexpressing Septin 11, and not found in the shRNA with mutations that should not bind to Septin 11 message. These results are further verified by overexpression of a dominant negative Septin 11 that is linked to mCherry. The untagged Septin 11 overexpression has no effect (fig6A-E).. Experimental description: M&M: "Two shRNAs (sh1 and sh2) targeting the coding sequence of the rat septin 11.."

Annotated activities:
1. activity of Septin11 [RNAi, cell-based assay, confocal microscopy, over expression analysis: PMID 19380581]
   part of: regulation of synapse organization (occurs in GABA-ergic synapse (part of hippocampal formation)) [PMID 19380581]

Gene products: Septin11